NR4A1: innate immunity interactions
Curated in InnateDB. Organism: Homo sapiens.

- GK physically associates with NR4A1 (physical association). coimmunoprecipitation, epithelial cell, embryonic kidney cell line, PMID 21988832
- GK physically associates with NR4A1 (physical association). pull down, epithelial cell, embryonic kidney cell line, PMID 21988832
- NR4A1 physically associates with STAT3 (physical association). coimmunoprecipitation, epithelial cell, embryonic kidney cell line, PMID 21988832